# Cholesterol, bile acid, steroid synthesis

Organism: Mus musculus
Source: MitoCarta3.0 (Rath et al. 2021, PMID:33174596)

Members (14):
- Cyp11a1 (cytochrome P450, family 11, subfamily a, polypeptide 1): (inner membrane)
- Cyp11b1 (cytochrome P450, family 11, subfamily b, polypeptide 1): (inner membrane)
- Cyp11b2 (cytochrome P450, family 11, subfamily b, polypeptide 2): (inner membrane)
- Cyp27a1 (cytochrome P450, family 27, subfamily a, polypeptide 1): (inner membrane)
- Dhrs1 (dehydrogenase/reductase 1): (inner membrane)
- Fdx1 (ferredoxin 1): (matrix)
- Fdxr (ferredoxin reductase): (matrix)
- Hint2 (histidine triad nucleotide binding protein 2): (matrix)
- Hsd17b10 (hydroxysteroid (17-beta) dehydrogenase 10): (matrix)
- Hsd17b8 (hydroxysteroid 17-beta dehydrogenase 8): (matrix)
- Osbpl1a (oxysterol binding protein-like 1A)
- Scp2 (sterol carrier protein 2, liver): (inner membrane)
- Star (steroidogenic acute regulatory protein): (MOM ,  IMS)
- Tspo (translocator protein): (outer membrane)

Parent terms: is a Lipid metabolism
